Kinetic measurements of one enzymatic reaction
Brevibacterium sp.: alcohol dehydrogenase (EC 1.1.1.1). Source: Purification and characterization of the alcohol dehydrogenase with a broad substrate specificity originated from 2-phenylethanol-assimilating Brevibacterium sp. KU 1309 (PMID 16243283).
  - forward direction; rate law Michaelis-Menten; pH 10.4, 25 °C; Km(Benzyl alcohol) 1.2e-05 M, concentration(NAD+) 0.0005 M
Coturnix coturnix japonica: alcohol dehydrogenase (EC 1.1.1.1), ADH1 (P19631). Source: Characterization of Coturnix quail liver alcohol dehydrogenase enzymes (PMID 2789998).
  - forward direction; tissue liver; rate law Michaelis-Menten; pH 10, 25 °C; kcat/Km(Benzyl alcohol) 1.95e+05 M^-1 s^-1, Km(Benzyl alcohol) 1.3e-05 M, concentration(NAD+) 0.0026 M, kcat 2.517 s^-1
Homo sapiens: alcohol dehydrogenase (EC 1.1.1.1), ADH1B (P00325). Source: A single-residue exchange gives human recombinant beta beta alcohol dehydrogenase gamma gamma isozyme properties (PMID 1572355).
  - forward direction; tissue liver; recombinant; pH 10, 25 °C; Km(Benzyl alcohol) 6.5e-05 M, concentration(NAD+) 0.0024 M, kcat/Km(Benzyl alcohol) 4100 M^-1 s^-1, kcat 0.2667 s^-1
  - forward direction; tissue liver
Homo sapiens: alcohol dehydrogenase (EC 1.1.1.1), ADH1B (P00325). Source: Kinetic properties of human liver alcohol dehydrogenase: oxidation of alcohols by class I isoenzymes (PMID 6342669).
  - forward direction; tissue liver; rate law Michaelis-Menten; pH 10, 25 °C; concentration(NAD+) 0.0024 M, Km(Benzyl alcohol) 0.00012 M, kcat/Km(Benzyl alcohol) 1500 M^-1 s^-1, kcat 0.1833 s^-1
Homo sapiens: alcohol dehydrogenase (EC 1.1.1.1), ADH1B (P00325), ADH1C (P00326), ADH1C (P00326). Source: Kinetic properties of human liver alcohol dehydrogenase: oxidation of alcohols by class I isoenzymes (PMID 6342669).
  - forward direction; tissue liver; rate law Michaelis-Menten; pH 10, 25 °C; kcat/Km(Benzyl alcohol) 7.333e+04 M^-1 s^-1, kcat 1.917 s^-1, concentration(NAD+) 0.0024 M, Km(Benzyl alcohol) 2.6e-05 M
  - forward direction; tissue liver; rate law Michaelis-Menten; pH 10, 25 °C; Km(Benzyl alcohol) 1.1e-05 M, concentration(NAD+) 0.0024 M, kcat/Km(Benzyl alcohol) 8.833e+04 M^-1 s^-1, kcat 0.9667 s^-1
Homo sapiens: alcohol dehydrogenase (EC 1.1.1.1), ADH1C (P00326). Source: Kinetic properties of human liver alcohol dehydrogenase: oxidation of alcohols by class I isoenzymes (PMID 6342669).
  - forward direction; tissue liver; rate law Michaelis-Menten; pH 10, 25 °C; concentration(NAD+) 0.0024 M, kcat 2.117 s^-1, Km(Benzyl alcohol) 7e-06 M, kcat/Km(Benzyl alcohol) 3e+05 M^-1 s^-1
  - forward direction; tissue liver; rate law Michaelis-Menten; pH 10, 25 °C; Km(Benzyl alcohol) 8e-06 M, kcat/Km(Benzyl alcohol) 1.05e+05 M^-1 s^-1, kcat 0.8333 s^-1, concentration(NAD+) 0.0024 M
Homo sapiens: alcohol dehydrogenase (EC 1.1.1.1), ADH1A (P07327), ADH1B (P00325), ADH1A (P07327). Source: Kinetic properties of human liver alcohol dehydrogenase: oxidation of alcohols by class I isoenzymes (PMID 6342669).
  - forward direction; tissue liver; rate law Michaelis-Menten; pH 10, 25 °C; kcat/Km(Benzyl alcohol) 7e+05 M^-1 s^-1, kcat 2.833 s^-1, concentration(NAD+) 0.0024 M, Km(Benzyl alcohol) 4e-06 M
Homo sapiens: alcohol dehydrogenase (EC 1.1.1.1), ADH1A (P07327), ADH1C (P00326), ADH1C (P00326). Source: Kinetic properties of human liver alcohol dehydrogenase: oxidation of alcohols by class I isoenzymes (PMID 6342669).
  - forward direction; tissue liver; rate law Michaelis-Menten; pH 10, 25 °C; kcat 4.667 s^-1, Km(Benzyl alcohol) 1.2e-05 M, concentration(NAD+) 0.0024 M, kcat/Km(Benzyl alcohol) 3.833e+05 M^-1 s^-1
Homo sapiens: alcohol dehydrogenase (EC 1.1.1.1), ADH1A (P07327), ADH1C (P00326), ADH1A (P07327). Source: Kinetic properties of human liver alcohol dehydrogenase: oxidation of alcohols by class I isoenzymes (PMID 6342669).
  - forward direction; tissue liver; rate law Michaelis-Menten; pH 10, 25 °C; concentration(NAD+) 0.0024 M, kcat 2.033 s^-1, kcat/Km(Benzyl alcohol) 5e+05 M^-1 s^-1, Km(Benzyl alcohol) 4e-06 M
Homo sapiens: alcohol dehydrogenase (EC 1.1.1.1), ADH4 (P08319). Source: Physical and enzymatic properties of a class II alcohol dehydrogenase isozyme of human liver: pi-ADH (PMID 6397223).
  - forward direction; tissue liver; pH 10, 25 °C; kcat 9.167 s^-1, Km(Benzyl alcohol) 7e-06 M, kcat/Km(Benzyl alcohol) 1.317e+06 M^-1 s^-1, concentration(NAD+) 0.0024 M
Homo sapiens: alcohol dehydrogenase (EC 1.1.1.1), ADH5 (P11766). Source: Hydrophobic anion activation of human liver chi chi alcohol dehydrogenase (PMID 2043614).
  - forward direction; tissue liver; cofactor Zn2+; rate law Michaelis-Menten; pH 10, 25 °C; kcat 5.25 s^-1, concentration(NAD+) 0.0025 M, kcat/Km(Benzyl alcohol) 33.33 M^-1 s^-1, Km(Benzyl alcohol) 0.17 M
Lactobacillus plantarum: aryl-alcohol dehydrogenase (EC 1.1.1.90), lp_3054 (F9USH4). Source: Characterization of a benzyl alcohol dehydrogenase from Lactobacillus plantarum WCFS1 (PMID 18510336).
  - forward direction; rate law Michaelis-Menten; recombinant; pH 5, 30 °C; Km(Benzyl alcohol) 0.00023 M, concentration(unknown compound) 0.003 mg/ml, Vmax 5.667e-05 mol s^-1 g^-1, concentration(Benzyl alcohol) 0 to 0.1 M, concentration(NAD+) 0.1 M
Macaca mulatta: alcohol dehydrogenase (EC 1.1.1.1), ADH1A (P28469). Source: Alpha-isoenzyme of alcohol dehydrogenase from monkey liver. Cloning, expression, mechanism, coenzyme, and substrate specificity (PMID 1618764).
  - forward direction; tissue liver; rate law Random Bi Bi; recombinant; pH 7.3, 30 °C; kcat 0.75 s^-1, concentration(NAD+) 0.002 M, concentration(Benzyl alcohol) 1e-05 to 0.0001 M, Km(Benzyl alcohol) 3.6e-05 M
Rattus norvegicus: alcohol dehydrogenase (EC 1.1.1.1), Adh1 (P06757). Source: Characterization of three isoenzymes of rat alcohol dehydrogenase. Tissue distribution and physical and enzymatic properties (PMID 3816781).
  - forward direction; tissue stomach; rate law Michaelis-Menten; pH 10, 25 °C; Km(Benzyl alcohol) 0.0014 M, kcat/Km(Benzyl alcohol) 6.5e+04 M^-1 s^-1, kcat 89.67 s^-1
Rattus norvegicus: alcohol dehydrogenase (EC 1.1.1.1), Adh5 (P12711). Source: Characterization of three isoenzymes of rat alcohol dehydrogenase. Tissue distribution and physical and enzymatic properties (PMID 3816781).
  - forward direction; rate law Michaelis-Menten; pH 10, 25 °C; kcat/Km(Benzyl alcohol) 2e+04 M^-1 s^-1, Km(Benzyl alcohol) 5e-05 M, kcat 1 s^-1
Sulfolobus solfataricus: alcohol dehydrogenase (EC 1.1.1.1), adh (P39462). Source: A novel archaebacterial NAD+-dependent alcohol dehydrogenase. Purification and properties (PMID 3115775).
  - forward direction; pH 8, 65 °C; concentration(unknown compound) 0.0005 to 0.001 mg/ml, Km(Benzyl alcohol) 1.3e-05 M, kcat 1.683 s^-1, concentration(NAD+) 0.001 M, kcat/Km(Benzyl alcohol) 1.3e+05 M^-1 s^-1
  - forward direction; pH 8, 65 °C; concentration(Benzyl alcohol) 0.01 M, concentration(unknown compound) 0.0005 to 0.001 mg/ml, Km(NAD+) 0.0001 M, kcat/Km(NAD+) 1.833e+04 M^-1 s^-1, kcat 1.783 s^-1

Reaction: NAD+ + Benzyl alcohol <-> NADH + H+ + Benzaldehyde (SABIO-RK)